MNXR200353: reaction in the MetaNetX namespace

Reaction: an adenylated L-amino acid (MNXM1562943) + an uncharged tRNA (MNXM7850) = a misacylated tRNA (MNXM1562992) + AMP (MNXM728294)
Not balanced or not checked.

The same reaction in each source database:
- MetaCyc RXN-23882: an adenylated L-amino acid + an uncharged tRNA => a misacylated tRNA + AMP + H+
